Molecular mechanisms of plant-based foods in the alleviation of NAFLD
Plant-Based Foods and Their Bioactive Compounds on Fatty Liver Disease: Effects, Mechanisms, and Clinical Application. Hang-Yu Li, et al. Oxid Med Cell Longev. 2021;2021:6621644. PMC7939748, Figure 2

The molecular mechanisms of plant-based foods in the alleviation of NAFLD. The major molecular mechanisms include the alleviation of hepatic steatosis, oxidative stress, inflammation, gut dysbiosis, and the regulation of autophagy. To be specific, fruits, spices, and teas alleviated hepatic steatosis by activating AMPK, PPAR-α, SIRT1, and FXR and inhibiting PPAR-γ pathways. Besides, the antioxidative stress property of such plants was mainly associated with the activation of the Nrf2 pathway. Moreover, plant-based foods could alleviate inflammation by activating SIRT1, while inhibiting NF-κB pathways. Furthermore, these plants alleviated gut dysbiosis by regulating the abundance of Akkermansia, Bacteroides, Firmicutes, and Lactobacillus. Also, such plants could regulate autophagy by inhibiting the Akt pathway and reducing the production of autophagic biomarkers. Akt: protein kinase B; AMPK: adenosine 5′-monophosphate-activated protein kinase; ARE: Nrf2-antioxidant response element; CYP2E1: cytochrome P450 2E1; FAS: fatty acid synthase; FXR: farnesoid X receptor; IL-1β/6/8: interleukin-1β/6/8; LXRα: liver X receptor α; mTOR: mammalian target rapamycin; NF-κB: nuclear factor kappa-B; Nrf2: nuclear factor erythroid 2-related factor 2; PGC-1α: peroxisomal proliferator-activated receptor-gamma coactivator-1α; PKA: protein kinase A; PPAR-α/γ: peroxisome proliferator-activated receptor-α/γ; ROS: reactive oxygen species; SIRT1: sirtuin 1; SOD: superoxide dismutase; SREBP-1c: sterol regulatory element-binding transcription factor 1c; TNF-α: tumor necrosis factor-α.

Text mining of the figure suggests these Homo sapiens genes: KEAP1, SIRT3, MTOR, FAS
